Regulon: BirA regulon
Organism: Prosthecochloris aestuarii DSM 271
Source: RegPrecise 3
Regulator type: Transcription factor
Regulation mode: repressor
Size: 7 genes in 1 operons
Method: comparative genomics reconstruction; positions are relative to the first gene's start codon
Biological process: Biotin biosynthesis
Effector: Biotin
Regulator family: BirA
Regulator locus tag: Paes_2191
Regulog: BirA - Chlorobiales

Regulated operons:
- birA-bioB-bioF-bioG-bioC-bioD-bioA. Site: TTGTCAAC-(16)-GTTGACGG at -61 (score 8.2). Genes: birA (Paes_2191): Biotin-protein ligase (EC 6.3.4.15) / Biotin operon repressor; bioB (Paes_2190): Biotin synthase (EC 2.8.1.6); bioF (Paes_2189): 8-amino-7-oxononanoate synthase (EC 2.3.1.47); bioG (Paes_2188): Biotin synthesis protein bioG; bioC (Paes_2187): Biotin synthesis protein bioC; bioD (Paes_2186): Dethiobiotin synthetase (EC 6.3.3.3); bioA (Paes_2185): Adenosylmethionine-8-amino-7-oxononanoate aminotransferase (EC 2.6.1.62).
